Regulon: PdhR regulon
Organism: Escherichia coli K-12 MG1655
Source: RegulonDB 14.5
Regulator type: transcription factor
Targets: 54 genes (16 activated, 38 repressed, 0 both)
Site symmetry: inverted-repeat
Sequences: binding site in capitals, flanks in lower case
PdhR, "pyruvate dehydrogenase complex regulator," regulates genes involved in the pyruvate dehydrogenase complex Moreover, PdhR participates in positive regulation of fatty acid degradation genes and negative regulation of cell mobility genes. Gas chromatography analysis indicated an increase in free fatty acids in a mutant lacking PdhR. Activity of PdhR is controlled by pyruvate. In the absence of this compound, the PdhR regulator binds to its target promoters. This binding is antagonized by pyruvate PdhR activates a set of genes for fatty acid degradation only in the absence of effector pyruvate. Therefore, the activation of the fatty acid degradation genes by PdhR could be lost in the presence of pyruvate. Likewise, RpoF-regulated synthesis of flagellar components is also controlled by the pyruvate-sensing PdhR. In the absence of PdhR, the expression level of the flagellar component increased, indicating a new model in which the level of flagella is controlled by the level of pyruvate PdhR controls the synthesis of two key enzymes (Ndh and CyoA) in the terminal electron transport system the enzymes for producing pyruvate and the enzymes involved in the utilization of pyruvate as a substrate. The pdhR deletion mutant enhanced glucose metabolism under oxygen-limited conditions.
Encoded by: pdhR
Also called: YacB; GenA; PdhR; AceC
Active forms: PdhR
Inactive forms: PdhR-pyruvate
Effectors that inactivate it: pyruvate

Regulated transcription units and genes:
- glcDEFGBA (promoter glcDp, sigma70): glcD, glycolate dehydrogenase, predicted FAD-linked subunit; glcE, glycolate dehydrogenase, predicted FAD-binding subunit; glcF, glycolate dehydrogenase, [Fe-S] subunit; glcG, putative heme-binding protein GlcG; glcB, malate synthase G; glcA, glycolate/lactate:H+ symporter GlcA
    repressor, site gctggaaaaaAAATGGTCTGACCGGTAgctaaagaga at -56.0 from the transcription start; strong evidence (automated inference based on similarity to consensus sequences; binding of purified proteins; gene expression analysis; high-throughput dna affinity purification (dap) sequencing). PMID 22168595, 34824476
- mraZW-ftsLIO-murEF-mraY-murD-ftsW-murGC-ddlB-ftsQAZ-lpxC (promoter mraZp, sigma70): mraZ, DNA-binding transcriptional repressor MraZ; rsmH, 16S rRNA m4C1402 methyltransferase; ftsL, cell division protein FtsL; ftsI, peptidoglycan DD-transpeptidase FtsI; ftsO, small regulatory RNA FtsO; murE, UDP-N-acetylmuramoyl-L-alanyl-D-glutamate—2,6-diaminopimelate ligase; murF, UDP-N-acetylmuramoyl-tripeptide—D-alanyl-D-alanine ligase; mraY, phospho-N-acetylmuramoyl-pentapeptide-transferase; murD, UDP-N-acetylmuramoyl-L-alanine—D-glutamate ligase; ftsW, peptidoglycan glycosyltransferase FtsW; murG, N-acetylglucosaminyl transferase; murC, UDP-N-acetylmuramate—L-alanine ligase; ddlB, D-alanine—D-alanine ligase B; ftsQ, cell division protein FtsQ; ftsA, cell division protein FtsA; ftsZ, cell division protein FtsZ; lpxC, UDP-3-O-acyl-N-acetylglucosamine deacetylase
    repressor, site tatgccttgtGACTGGCTTGACAAGCTtttcctcagc at -42.0 from the transcription start; strong evidence (automated inference based on similarity to consensus sequences; binding of purified proteins; gene expression analysis). PMID 22168595
- pdhR-aceEF-lpdA (promoter pdhRp2, sigma38): pdhR, DNA-binding transcriptional dual regulator PdhR; aceE, pyruvate dehydrogenase E1 component; aceF, pyruvate dehydrogenase E2 subunit; lpd, lipoamide dehydrogenase
    repressor, site acagacatgaAATTGGTAAGACCAATTgacttcggca at 19.0 from the transcription start; confirmed evidence (automated inference based on similarity to consensus sequences; binding of purified proteins; a person inferred or reviewed a computer inference of sequence function based on similarity to a consensus sequence.; high-throughput genomic selex-chip evidence; binding of cellular extracts; gene expression analysis; high-throughput dna affinity purification (dap) sequencing). PMID 22168595, 32975502, 7783622, 8057842, 34824476
- ppsA: ppsA, phosphoenolpyruvate synthetase
    activator, site accgctggtgCTTTGGTATAACCAACTcggcatgaat at 38.0 from the first gene; confirmed evidence (a person inferred or reviewed a computer inference of sequence function based on similarity to a consensus sequence.; high-throughput genomic selex-chip evidence; binding of purified proteins; gene expression analysis). PMID 32975502
- ppsR: ppsR, phosphoenolpyruvate synthetase regulatory protein
    activator, site attcatgccgAGTTGGTTATACCAAAGcaccagcggt at -371.0 from the first gene; confirmed evidence (a person inferred or reviewed a computer inference of sequence function based on similarity to a consensus sequence.; high-throughput genomic selex-chip evidence; binding of purified proteins; gene expression analysis). PMID 32975502
- fumD: fumD, fumarase D
    activator, site gtggtgaaagTAAAGGTCTGACCAGCTttcagagaaa at -822.0 from the first gene; confirmed evidence (a person inferred or reviewed a computer inference of sequence function based on similarity to a consensus sequence.; high-throughput genomic selex-chip evidence; binding of purified proteins; gene expression analysis). PMID 32975502
- lldP: lldP, lactate/glycolate:H+ symporter LldP
    repressor, site cccccacaagAATTGGCCCTACCAATTcttcgcttat at -207.0 from the first gene; confirmed evidence (a person inferred or reviewed a computer inference of sequence function based on similarity to a consensus sequence.; high-throughput genomic selex-chip evidence; binding of purified proteins; gene expression analysis). PMID 32975502
- acpP: acpP, acyl carrier protein
    activator, site ggcgggatgtACATGGTCTGACCGCGAtttgcacaaa at -213.0 from the first gene; confirmed evidence (a person inferred or reviewed a computer inference of sequence function based on similarity to a consensus sequence.; high-throughput genomic selex-chip evidence; binding of purified proteins; gene expression analysis). PMID 32975502
- gmhA: gmhA, D-sedoheptulose 7-phosphate isomerase
    activator, site ggtcaaaaagTCCTGGTCATAGCACCTgcccgtactt at -84.0 from the first gene; confirmed evidence (a person inferred or reviewed a computer inference of sequence function based on similarity to a consensus sequence.; high-throughput genomic selex-chip evidence; binding of purified proteins; gene expression analysis). PMID 32975502
- fadE: fadE, acyl-CoA dehydrogenase
    activator, site aagtacgggcAGGTGCTATGACCAGGActttttgacc at -156.0 from the first gene; confirmed evidence (a person inferred or reviewed a computer inference of sequence function based on similarity to a consensus sequence.; high-throughput genomic selex-chip evidence; binding of purified proteins; gene expression analysis). PMID 32975502
- ybcV: ybcV, DLP12 prophage; DUF1398 domain-containing protein YbcV
    activator, site acaaaacacaAAGAGGTCAGACCAGATtgaagcgata at -70.0 from the first gene; confirmed evidence (a person inferred or reviewed a computer inference of sequence function based on similarity to a consensus sequence.; high-throughput genomic selex-chip evidence; binding of purified proteins; gene expression analysis; high-throughput dna affinity purification (dap) sequencing). PMID 32975502, 34824476
- ybcW: ybcW, DLP12 prophage; uncharacterized protein YbcW
    activator, site tatcgcttcaATCTGGTCTGACCTCTTtgtgttttgt at -216.0 from the first gene; confirmed evidence (a person inferred or reviewed a computer inference of sequence function based on similarity to a consensus sequence.; high-throughput genomic selex-chip evidence; binding of purified proteins; gene expression analysis; high-throughput dna affinity purification (dap) sequencing). PMID 32975502, 34824476
- fadL: fadL, long-chain fatty acid outer membrane channel / bacteriophage T2 receptor
    activator; weak evidence (high-throughput genomic selex-chip evidence; gene expression analysis). PMID 32975502
- fadM: fadM, long-chain acyl-CoA thioesterase FadM
    activator; weak evidence (high-throughput genomic selex-chip evidence; gene expression analysis). PMID 32975502
- fadH: fadH, 2,4-dienoyl-CoA reductase
    activator; weak evidence (high-throughput genomic selex-chip evidence; gene expression analysis). PMID 32975502
- pdhR-aceEF-lpdA (promoter pdhRp, sigma70): pdhR, DNA-binding transcriptional dual regulator PdhR; aceE, pyruvate dehydrogenase E1 component; aceF, pyruvate dehydrogenase E2 subunit; lpd, lipoamide dehydrogenase
    repressor, site acagacatgaAATTGGTAAGACCAATTgacttcggca at 19.0 from the transcription start; confirmed evidence (automated inference based on similarity to consensus sequences; binding of purified proteins; a person inferred or reviewed a computer inference of sequence function based on similarity to a consensus sequence.; high-throughput genomic selex-chip evidence; binding of cellular extracts; gene expression analysis; high-throughput dna affinity purification (dap) sequencing). PMID 22168595, 32975502, 7783622, 8057842, 34824476
- fecABCDE (promoter fecAp, sigma19): fecA, ferric citrate outer membrane transporter; fecB, ferric citrate ABC transporter periplasmic binding protein; fecC, ferric citrate ABC transporter membrane subunit FecC; fecD, ferric citrate ABC transporter membrane subunit FecD; fecE, ferric citrate ABC transporter ATP binding subunit
    activator, site taaggaaaatAATTCTTATTTCGATTGtcctttttac at -21.0 from the transcription start; weak evidence (automated inference based on similarity to consensus sequences; gene expression analysis). PMID 17214507
- grcA (promoter grcAp1, sigma70): grcA, stress-induced alternate pyruvate formate-lyase subunit
    repressor, site actcaagcaaCAATGGTTTTACCAATTggccgcgaca at 17.0 from the transcription start; strong evidence (a person inferred or reviewed a computer inference of sequence function based on similarity to a consensus sequence.; gene expression analysis; high-throughput dna affinity purification (dap) sequencing; high-throughput genomic selex-chip evidence). PMID 11932447, 34824476, 32975502
- ndh (promoter ndhp, sigma70): ndh, NADH:quinone oxidoreductase II
    repressor, site ttaacatcaaTTTTGGTATGACCAATGcaccattcat at -35.0 from the transcription start; confirmed evidence (a person inferred or reviewed a computer inference of sequence function based on similarity to a consensus sequence.; binding of purified proteins; high-throughput genomic selex-chip evidence; gene expression analysis; high-throughput dna affinity purification (dap) sequencing). PMID 17513468, 32975502, 34824476
- cyoABCDE (promoter cyoAp, sigma70): cyoA, cytochrome bo3 subunit 2; cyoB, cytochrome bo3 subunit 1; cyoC, cytochrome bo3 subunit 3; cyoD, cytochrome bo3 subunit 4; cyoE, heme O synthase
    repressor, site ttttatttcaCATTGGTTATACCAATTgcccgcccag at -177.0 from the transcription start; confirmed evidence (a person inferred or reviewed a computer inference of sequence function based on similarity to a consensus sequence.; binding of purified proteins; gene expression analysis; high-throughput dna affinity purification (dap) sequencing; high-throughput genomic selex-chip evidence). PMID 17513468, 34824476, 32975502
- tomB-hha (promoter tomBp, sigma70): tomB, Hha toxicity modulator TomB; hha, haemolysin expression-modulating protein Hha
    repressor, site gcaatcctggTATTAGTGTCACCAATTtcatctggcg at -178.0 from the transcription start; weak evidence (automated inference based on similarity to consensus sequences). PMID 17513468
- hemL (promoter hemLp, sigma28): hemL, glutamate-1-semialdehyde 2,1-aminomutase
    repressor, site aatgatcactTATTGGTCATACAAATAagatgacggc at -165.0 from the transcription start; weak evidence (automated inference based on similarity to consensus sequences). PMID 17513468
